Pathway: fatty acid beta-oxidation
Organism: Psychrobacter sp. (strain PRwf-1)

Class: Lipid metabolism

Member: 3-ketoacyl-CoA thiolase, gene fadA (PsycPRwf_2099), UniProt A5WH98, EC 2.3.1.16
  an acyl-CoA + acetyl-CoA = a 3-oxoacyl-CoA + CoA [RHEA:21564]
  Location: Cytoplasm
  Evidence for the pathway: by sequence model
Member: Fatty acid oxidation complex subunit alpha, gene fadB (PsycPRwf_2100), UniProt A5WH99, EC 4.2.1.17, 5.1.2.3, 5.3.3.8, 1.1.1.35
  a (3S)-3-hydroxyacyl-CoA + NAD(+) = a 3-oxoacyl-CoA + NADH + H(+) [RHEA:22432]
  a (3S)-3-hydroxyacyl-CoA = a (2E)-enoyl-CoA + H2O [RHEA:16105]
  a 4-saturated-(3S)-3-hydroxyacyl-CoA = a (3E)-enoyl-CoA + H2O [RHEA:20724]
  (3S)-3-hydroxybutanoyl-CoA = (3R)-3-hydroxybutanoyl-CoA [RHEA:21760]
  a (3Z)-enoyl-CoA = a 4-saturated (2E)-enoyl-CoA [RHEA:45900]
  a (3E)-enoyl-CoA = a 4-saturated (2E)-enoyl-CoA [RHEA:45228]
  Function: Involved in the aerobic and anaerobic degradation of long-chain fatty acids via beta-oxidation cycle. Catalyzes the formation of 3-oxoacyl-CoA from enoyl-CoA via L-3-hydroxyacyl-CoA. It can also use D-3-hydroxyacyl-CoA and cis-3-enoyl-CoA as substrate.
  Evidence for the pathway: by sequence model
